A KEGG ortholog group

Reactions catalysed:
D-Glyceraldehyde + H2O + Acceptor <=> D-Glycerate + Reduced acceptor (R10324)

Pathways:
Pentose phosphate pathway (map00030)
Metabolic pathways (map01100)
Microbial metabolism in diverse environments (map01120)
Carbon metabolism (map01200)

Modules:
Non-phosphorylative Entner-Doudoroff pathway, gluconate/galactonate => glycerate (M00309)

Functional classification:
Enzymes > 1. Oxidoreductases > 1.2  Acting on the aldehyde or oxo group of donors > 1.2.99  With unknown physiological acceptors > 1.2.99.8  glyceraldehyde dehydrogenase (FAD-containing)

Name of this ortholog: glyceraldehyde dehydrogenase large subunit
KEGG ortholog K18020
Symbol: cutA
EC: 1.2.99.8

Cross-references:
COG: COG1529
GO: 0043795

References:
Kardinahl S et al. The strict molybdate-dependence of glucose-degradation by the thermoacidophile Sulfolobus acidocaldarius reveals the first crenarchaeotic molybdenum containing enzyme--an aldehyde oxidoreductase. Eur J Biochem 260:540-8 (1999) doi:10.1046/j.1432-1327.1999.00201.x
